Organism: Helicobacter hepaticus (strain ATCC 51449 / 3B1)

Sub-pathway: AMP from IMP
Step 1 of 2: Adenylosuccinate synthetase, gene purA (HH_0954), UniProt Q7VHL2, EC 6.3.4.4
  IMP + L-aspartate + GTP = N(6)-(1,2-dicarboxyethyl)-AMP + GDP + phosphate + 2 H(+) [RHEA:15753]
  Cofactors: Mg(2+)
  Location: Cytoplasm
  Function: Plays an important role in the de novo pathway of purine nucleotide biosynthesis. Catalyzes the first committed step in the biosynthesis of AMP from IMP.
  Evidence for the pathway: by sequence model

Pathway: AMP biosynthesis via de novo pathway (purine metabolism) in Helicobacter hepaticus (strain ATCC 51449 / 3B1).
